Text mining of the figure suggests these Homo sapiens genes: USP7, UVSSA, XPA
Text mining of the figure suggests these Mus musculus genes: Usp7, Uvssa, Xpa

Caption: Model for resolving transcription-blocking lesions. i During transcription, UVSSA, USP7, and CSB interact transiently with elongating RNA Pol II. ii Upon encountering a lesion (indicated by star), stalled RNA Pol II stabilizes its binding with these proteins and triggers the recruitment of several other DNA repair factors, including CSA. Since RNA Pol II shields the DNA lesion in its active pocket, the stalled transcription complex must be remodeled to enable access of repair proteins to the lesion. In the case of helix-distorting lesions (iiia), TC-NER is initiated for which extensive modulation of stalled RNA Pol II is needed, causing a prolonged transcriptional arrest. During this slow process, CSB assembles a functional TC-NER complex and assists in the remodeling of RNA Pol II. In response to DNA damage, CSB is ubiquitinated and eventually degraded. In order to allow sufficient time for CSB to perform its function in TC-NER, its presence is protected by the concerted action of UVSSA and USP7 by counteracting the ubiquitination-dependent degradation. When the required remodeling of stalled RNA Pol II is completed, the TC-NER complex is destabilized and CSB is degraded by the proteasome. XPA, RPA, and the TFIIH complex are subsequently recruited. Following further helix unwinding and lesion verification, XPG and XPF are required for the double incision of the damaged DNA strand. The repair reaction is completed with DNA polymerase gap filling of the repair patch and sealing of the nicks. Oxidative lesions (iiib) have a minor effect on the DNA helix structure, which therefore requires relatively little remodeling of RNA Pol II for efficient repair. Consequently, RNA Pol II is only slowed down or transiently arrested in response to these lesions resulting in a faster response as compared to iiia. CSB remodeling helps to efficiently remove oxidative lesions likely via the BER pathway or to pass stalled complexes over the lesion (lesion bypass). However, due to the faster response, protection of CSB from ubiquitination-dependent degradation by UVSSA/USP7 is not necessary. After repair is completed (iv), transcription is resumed (v)
Paper: UVSSA and USP7, a new couple in transcription-coupled DNA repair. Petra Schwertman, et al. Chromosoma. 2013 Aug;122(4):275-284. PMC3714559, F1
Pathway figure: Model for resolving transcription-blocking lesions
